RHEA:83295: 3-dehydro-2,22-dideoxyecdysone 22-hydroxylase

Enzyme classification: EC 1.14.15.44, 3-dehydro-2,22-dideoxyecdysone 22-hydroxylase
Equation: 3-dehydro-2,22-dideoxyecdysone + 2 reduced [adrenodoxin] + O2 + 2 H(+) = 3-dehydro-2-deoxyecdysone + 2 oxidized [adrenodoxin] + H2O
Participants:
- 3-dehydro-2,22-dideoxyecdysone [2,22-dideoxy-3-dehydroecdysone]: CHEBI:80533; formula C27H42O4, charge 0; SMILES C[C@H](CCCC(C)(C)O)[C@H]1CC[C@@]2(O)C3=CC(=O)[C@@H]4CC(=O)CC[C@]4(C)[C@H]3CC[C@]12C
- O2 [dioxygen]: CHEBI:15379; formula O2, charge 0; SMILES O=O
- 2 x reduced [adrenodoxin]: GENERIC:9998; reactive part [2Fe-2S](1+) (CHEBI:33738)
- 2 x H(+) [hydron]: CHEBI:15378; formula H, charge 1; SMILES [H+]
- 3-dehydro-2-deoxyecdysone: CHEBI:80532; formula C27H42O5, charge 0; SMILES C[C@H]([C@H](O)CCC(C)(C)O)[C@H]1CC[C@@]2(O)C3=CC(=O)[C@@H]4CC(=O)CC[C@]4(C)[C@H]3CC[C@]12C
- H2O [water]: CHEBI:15377; formula H2O, charge 0; SMILES O
- 2 x oxidized [adrenodoxin]: GENERIC:9999; reactive part [2Fe-2S](2+) (CHEBI:33737)
Reaction SMILES (left to right): [H][C@@]12CC(=O)CC[C@]1(C)[C@@]1([H])CC[C@@]3(C)[C@@](O)(CC[C@]3([H])[C@H](C)CCCC(C)(C)O)C1=CC2=O.S1[Fe]S[Fe+]1.S1[Fe]S[Fe+]1.O=O.[H+].[H+]>>[H][C@@]12CC(=O)CC[C@]1(C)[C@@]1([H])CC[C@@]3(C)[C@@](O)(CC[C@]3([H])[C@H](C)[C@H](O)CCC(C)(C)O)C1=CC2=O.S1[Fe+]S[Fe+]1.S1[Fe+]S[Fe+]1.[H]O[H]
Status: approved, chemically balanced.
Gene Ontology function: GO:0042767 ecdysteroid 22-hydroxylase activity
Cross-references: MetaCyc RXN-14681; KEGG R08138

Literature: PMID:12177427, PMID:17628274, PMID:20837145, PMID:16503480
